Chemokine: C
Organism: Homo sapiens
Source: ICELLNET v2

Ligand -> receptor pairs (+ joins subunits):
1. XCL1 -> XCR1 (PMID 9632725, 22633458)
2. XCL2 -> XCR1 (PMID 9632725, 22633458)

Ligand-side genes: XCL1 (Lymphotactin); XCL2 (Cytokine SCM-1 beta)
Receptor genes: XCR1 (Chemokine XC receptor 1)